halimadienyl-diphosphate synthase
EC 5.5.1.16
Class: Isomerases > Intramolecular lyases > Intramolecular lyases (only sub-subclass identified to date)
Systematic name: halima-5,13-dien-15-yl-diphosphate lyase (ring-opening)
Also called: Rv3377c; halimadienyl diphosphate synthase; tuberculosinol diphosphate synthase; halima-5(6),13-dien-15-yl-diphosphate lyase (cyclizing); halima-5,13-dien-15-yl-diphosphate lyase (decyclizing)

[Reaction]
- geranylgeranyl diphosphate = tuberculosinyl diphosphate

[Reactions in KEGG]
- Geranylgeranyl diphosphate <=> Tuberculosinyl diphosphate (R09715)

[Substrates]
- geranylgeranyl diphosphate

[Products]
- tuberculosinyl diphosphate

[Comment]
- Requires Mg2+ for activity. This enzyme is found in pathogenic prokaryotes such as Mycobacterium tuberculosis but not in non-pathogens such as Mycobacterium smegmatis so may play a role in pathogenicity. The product of the reaction is subsequently dephosphorylated yielding tuberculosinol (halima-5,13-dien-15-ol).

[Orthologs]
- halimadienyl-diphosphate synthase (K17811)

[History]
- EC 5.5.1.16 created 2008, modified 2012

[References]
- Nakano C et al. Mycobacterium tuberculosis H37Rv3377c encodes the diterpene cyclase for producing the halimane skeleton. Chem Commun (Camb) 1016-8 (2005) PMID:15719101
